didecyldimethylammonium
Mus musculus, Comparative Toxicogenomics Database, MeSH C027118

Didecyldimethylammonium results in increased expression of protein:
- Abca3, Col5a1, Csf2, Cxcl1, Ifng, Il10, Il11, IL12, Il1b, Il24, Tgfb1, Tnf (PMID 39710153)
- Ccl2, Ccl3, Ccl4, Ccl5, Il6 (PMID 19762220)
- Icos, Il2ra, Il4, Klrg1, Tslp (PMID 30649503)
- Vim (PMID 23537712)

Didecyldimethylammonium results in increased expression of mRNA:
- Ccr1, Ccr2, Ccr5, Col1a1, Col1a2 (PMID 19762220)
- Bmp2, Tgfb1 (PMID 23537712)

Didecyldimethylammonium results in decreased expression of mRNA:
- Bmp4, Bmp7, Tgfb2, Tgfb3 (PMID 23537712)
- Ccr3 (PMID 19762220)

Didecyldimethylammonium results in decreased expression of protein:
- Il7r (PMID 30649503)

Interactions in context:
- didecyldimethylammonium results in decreased expression of and results in decreased secretion of CCL3 protein (PMID 32763356)
- didecyldimethylammonium results in decreased expression of and results in decreased secretion of IL10 protein (PMID 32763356)
- didecyldimethylammonium results in decreased expression of and results in decreased secretion of IL1B protein (PMID 32763356)
- didecyldimethylammonium results in decreased expression of and results in decreased secretion of IL4 protein (PMID 32763356)
- SD-208 inhibits the reaction [didecyldimethylammonium results in increased expression of TGFB1 mRNA] (PMID 23537712)
- SD-208 inhibits the reaction [didecyldimethylammonium results in increased expression of VIM protein] (PMID 23537712)

Effects on cell and tissue processes:
- didecyldimethylammonium results in increased cell aggregation, in Lung, Macrophages, Alveolar (PMID 32763356)
- [o-Phthalaldehyde affects immune system process] which affects the susceptibility to didecyldimethylammonium, in Lymph Nodes, Lymphocytes (PMID 32647894)
- didecyldimethylammonium results in increased lamellar body, in Lung (PMID 39710153)
- didecyldimethylammonium results in increased lipid droplet formation, in Lung (PMID 39710153)
- didecyldimethylammonium promotes the reaction [o-Phthalaldehyde results in increased positive regulation of B cell activation], in Lymph Nodes, B-Lymphocytes (PMID 32647894)
- didecyldimethylammonium results in increased positive regulation of cell population proliferation, in Lung (PMID 39710153)
- didecyldimethylammonium results in increased positive regulation of collagen biosynthetic process, in Lung (PMID 39710153)
- didecyldimethylammonium results in increased positive regulation of hemopoiesis, in Spleen (PMID 32763356)
- didecyldimethylammonium results in increased positive regulation of inflammatory response, in Lung (PMID 39710153)
- didecyldimethylammonium results in increased positive regulation of lymphocyte activation, in Skin, Lymphocytes (PMID 30649503)
- didecyldimethylammonium results in increased positive regulation of organelle assembly, in Lung, Vacuoles (PMID 32763356)
- didecyldimethylammonium promotes the reaction [[o-Phthalaldehyde results in increased positive regulation of T-helper 2 cell cytokine production] which results in increased expression of IL4 mRNA], in Lymph Nodes, Th2 Cells (PMID 32647894)
- didecyldimethylammonium results in increased T-helper 2 cell cytokine production, in Skin, Lymphocytes (PMID 30649503)
